Increased, Oocyte Atresia
Key event 1990, AOP-Wiki

Level of organisation: Tissue
Upstream events: Impaired, Oocyte maturation and ovulation
Downstream events: Impaired, Reproduction

Part of:
- Estrogen Receptor Alpha Agonism leads to Impaired Reproduction (AOP 445, as key event)